Tcrd (MGI:MGI:98611)
Organism: Mus musculus
Type: Gene Ontology causal activity model

Other statements:
- Tcrd (located in external side of plasma membrane (part of T cell; part of spleen)) [direct assay: PMID 8788039]
- Tcrd (located in external side of plasma membrane (part of T cell; part of thymus)) [direct assay: PMID 8788039]
- Tcrd (located in external side of plasma membrane) [direct assay: PMID 19934022]